RHEA:81371: monoterpenyl-diphosphatase

Enzyme classification: EC 3.1.7.3, monoterpenyl-diphosphatase
Equation: (2S,4R)-bornyl diphosphate + H2O = (1R,2S,4R)-borneol + diphosphate
Left side:
- (2S,4R)-bornyl diphosphate [(+)-bornyl diphosphate(3−)]: CHEBI:57293; formula C10H17O7P2, charge -3; SMILES CC1(C)C2CCC1(C)[C@@H](OP(=O)([O-])OP(=O)([O-])[O-])C2
- H2O [water]: CHEBI:15377; formula H2O, charge 0; SMILES O
Right side:
- (1R,2S,4R)-borneol [(+)-borneol]: CHEBI:15393; formula C10H18O, charge 0; SMILES CC1(C)[C@@H]2CC[C@@]1(C)[C@@H](O)C2
- diphosphate [diphosphate(3−)]: CHEBI:33019; formula HO7P2, charge -3; SMILES O=P([O-])([O-])OP(=O)([O-])O
Reaction SMILES (left to right): [H][C@]1(OP(=O)([O-])OP(=O)([O-])[O-])CC2CCC1(C)C2(C)C.[H]O[H]>>CC1(C)[C@@H]2CC[C@@]1(C)[C@@H](O)C2.O=P([O-])([O-])OP(=O)([O-])O
Status: approved, chemically balanced.
Gene Ontology function: GO:0050108 monoterpenyl-diphosphatase activity
Cross-references: MetaCyc RXN-13046; KEGG R08529

Literature: PMID:42357
